Text mining of the figure suggests these Homo sapiens genes: PTMS

Caption: Mechanism of formation of 2SC. The figure shows the conversion of glucose to pyruvate in the glycolysis pathway. Then, pyruvate is converted to acetyl-CoA, which enters the tricarboxylic acid (TCA) cycle, and the reducing equivalents (NADH and FADH2) generated from glycolysis and the TCA cycle enter the mitochondrial electron transport chain (ETC). So, glycolysis, the TCA cycle, and the ETC are integrated pathways to catabolize energy substrates and drive ATP synthesis via the complex V (ATP synthase). Complexes I–IV of the ETC and ATP synthase are shown. Importantly, the nucleophilic addition of the TCA cycle metabolite fumarate to cysteine yields 2SC by a Michael addition reaction (R indicates peptide chain) in a non-enzymatic reaction called protein succination. Fumarate can also be exported outside mitochondria by carriers, potentially inducing 2SC formation in other cell proteins and even at the extracellular level.
Paper: Succination of Protein Thiols in Human Brain Aging. Mariona Jové, et al. Front Aging Neurosci. 2020;12:52. PMC7068737, F1
Pathway figure: Formation of 2SC
